GPER1: pathway-derived functional interactions
Reactome functional interaction network. Organism: Homo sapiens.

GPER1 is acted on by [expression control] TCF12.
GPER1 is functionally linked, without direction, to [same complex, shared input] GNAI1, GNAI2, GNAI3, GNAT3, GNB1, GNG2.
GPER1 is functionally linked, without direction, to [same complex] GNAS.
GPER1 is inhibited by (-) [inhibition] GPSM1, GPSM3.